Candidate Homo sapiens genes, from OCR of the figure and alias matching: CASP7, CASP5, CASP9, CASP6, CASP3, CASP8, NFKB1, TNFRSF10A, MAPK1, CASP1, TNFRSF1B, MAPK12, TNFRSF10C, CASP4, MAPK3, CASP10, MAPK10, CASP2, CASP14, MAPK13, MAPK9, MAPK14, CASP12, MAPK8, MAPK11, TNFRSF10D, TNFRSF10B, FAS, TNFRSF1A

Caption: Schematic representation of death receptor signaling. Engagement of death receptors by their cognate ligands triggers the recruitment of different adaptor proteins. Distinct pathways originate from the adaptor proteins. A classic proapoptotic pathway is initiated when the adaptor proteins recruit large amounts of the initiator caspases 8 and 10, resulting in their autoactivation. Active caspases 8 and 10 initiate a signaling cascade that results in activation of the effector caspases (caspases 3, 6, and 7) either by directly processing the effector caspases themselves or by engaging the mitochondrial death pathway mediated by the cleavage of the BH3-only protein Bid. The release of proapoptotic proteins from the mitochondria, such as cytochrome c and Smac/DIABLO, ultimately promotes effector caspase activation and apoptosis. Several noncytotoxic signaling pathways can also originate from the association of adaptor proteins with the receptor, which generally results in the activation of MAPK- and/or NF-κB-mediated survival signals.
Paper: Life and death by death receptors. Maria Eugenia Guicciardi, et al. FASEB J. 2009 Jun;23(6):1625-1637. PMC2698650, F1
Pathway figure: Death receptor signaling
